MNXR113794: S-adenosyl-L-methionine:8-demethylnovobiocic acid C8-methyltransferase

Reaction: S-adenosyl-L-homocysteine + H(+) + novobiocic acid = S-adenosyl-L-methionine + 8-desmethylnovobiocic acid
Mass and charge balanced.
Compounds:
- S-adenosyl-L-homocysteine (MNXM1102167; chebi:57856), C14H20N6O5S, charge 0, SMILES NC1=NC=NC2=C1N=CN2[C@@H]1O[C@H](CSCC[C@H]([NH3+])C(=O)[O-])[C@@H](O)[C@H]1O
- H(+) (MNXM1; mnx:PROTON), H, charge 1, SMILES [H+]
- novobiocic acid (MNXM7599; chebi:73953), C22H20NO6, charge -1, SMILES CC(C)=CCC1=CC(C(=O)NC2=C([O-])C3=C(OC2=O)C(C)=C(O)C=C3)=CC=C1O
- S-adenosyl-L-methionine (MNXM1363767; chebi:59789), C15H23N6O5S, charge 1, SMILES C[S+](CC[C@H]([NH3+])C(=O)[O-])C[C@H]1O[C@@H](N2C=NC3=C2N=CN=C3N)[C@H](O)[C@@H]1O
- 8-desmethylnovobiocic acid (MNXM145701; chebi:73954), C21H18NO6, charge -1, SMILES CC(C)=CCC1=CC(C(=O)NC2=C([O-])C3=C(C=C(O)C=C3)OC2=O)=CC=C1O
EC numbers: 2.1.1.284 (8-demethylnovobiocic acid C(8)-methyltransferase)

The same reaction in each source database:
- KEGG R10454 (S-adenosyl-L-methionine:8-demethylnovobiocic acid C8-methyltransferase): S-Adenosyl-L-methionine + 8-Demethylnovobiocic acid <=> S-Adenosyl-L-homocysteine + Novobiocic acid
- MetaCyc RXN-14543: S-adenosyl-L-methionine + 8-demethylnovobiocic acid => S-adenosyl-L-homocysteine + novobiocic acid + H+
- Rhea 36651: 8-desmethylnovobiocic acid + S-adenosyl-L-methionine = novobiocic acid + S-adenosyl-L-homocysteine + H(+)
- ModelSEED rxn40248 (S-adenosyl-L-methionine:8-demethylnovobiocic acid C8-methyltransferase): S-Adenosyl-L-methionine + 8-Demethylnovobiocic acid = S-Adenosyl-homocysteine + H+ + Novobiocic acid
